A compound

Properties
  Formula: C8H12N2O3S
  Exact mass: 216.0569
  Mol weight: 216.26

Reactions
  Penicillin + H2O <=> Carboxylate + this compound (R02170, EC 3.5.1.11)
  Penicillin G + H2O <=> this compound + Phenylacetic acid (R04103, EC 3.5.1.11)

Pathways
  Penicillin and cephalosporin biosynthesis (map00311)
  Biosynthesis of secondary metabolites (map01110)
  Penicillins (map07011)
  Cephalosporins - parenteral agents (map07012)

The compound described above: 6-Aminopenicillanate
KEGG compound C02954
Also called: 6-Aminopenicillanic acid

Cross-references
  CAS: 551-16-6
  PubChem: 5872
  PDB-CCD: X1E[PDBj]
  NIKKAJI: J14.224G J38.373B
